Mavs: innate immunity interactions
Curated in InnateDB. Organism: Mus musculus.

- CC2D1A physically associates with Mavs (physical association). anti tag coimmunoprecipitation, epithelial cell, embryonic kidney cell line, PMID 22833682
- Mavs and DDX58 physically associate with CC2D1A (physical association). anti tag coimmunoprecipitation, epithelial cell, embryonic kidney cell line, PMID 22833682
- Mavs and IFIH1 physically associate with CC2D1A (physical association). anti tag coimmunoprecipitation, epithelial cell, embryonic kidney cell line, PMID 22833682
- Mavs physically associates with Smurf1 (physical association). anti bait coimmunoprecipitation, macrophage, ascites, PMID 23087404